# protein quaking
KEGG ortholog K14945
Symbol: QKI

[Functional classification]
  KEGG Orthology (KO) > Brite Hierarchies > Protein families: genetic information processing > Spliceosome
  Spliceosome > Other splicing related proteins > Spliceosome associated proteins (SAPs) > RNA binding proteins (RBPs)

[Genes in model organisms]
  Homo sapiens (human): QKI
  Mus musculus (house mouse): Qki
  Drosophila melanogaster (fruit fly): how
  Caenorhabditis elegans (nematode): asd-2
  Arabidopsis thaliana (thale cress): AT1G09660, AT2G38610, AT3G08620, AT4G26480, AT5G56140
  Rattus norvegicus (rat): Qki
  Danio rerio (zebrafish): qkib, qkia, qki2
  Oryza sativa japonica (Japanese rice): 4324889, 4327440, 4330567, OsJ_13097, 4338818, 4339126, 4342758

[References]
  Aberg K et al. Human QKI, a potential regulator of mRNA expression of human oligodendrocyte-related genes involved in schizophrenia. Proc Natl Acad Sci U S A 103:7482-7 (2006) doi:10.1073/pnas.0601213103
